# LDHA homotetramer

Organism: Homo sapiens
Source: CORUM
Cell line: Eschericha coli cells
Purification: x-ray crystallography
Reference: PMID 25664730

Lactate dehydrogenase (LDH) is an essential metabolic enzyme that catalyzes the interconversion of pyruvate and lactate using NADH/NAD+ as a co-substrate. Many cancer cells exhibit a glycolytic phenotype known as the Warburg effect, in which elevated LDH levels enhance the conversion of glucose to lactate, making LDH an attractive therapeutic target for oncology.

Subunits (1):
- LDHA (lactate dehydrogenase A): L-lactate dehydrogenase A chain; 4 copies

Functions: L-lactate dehydrogenase activity; lactate metabolic process
Drugs: Nedosiran inhibits hepatic LDHA homotetramer activity [PMID: 33912759].
